SynGO synapse annotation of Sema3a
Organism: Mus musculus
Type: Gene Ontology causal activity model
Rationale: Fig.1: "Effects of Sema3A or Sema7A knockdown in Purkinje cells on climbing fiber synapse elimination in olivo-cerebellar cocultures." Fig.2: "Postsynaptic Sema3A and Sema7A have opposite effects on climbing fiber synapse elimination in vivo." Fig.4: "Sema3A and Sema7A regulate synapse elimination through their receptors on climbing fibers.". Experimental description: - "Retrograde semaphorin signaling regulates synapse elimination in the developing mouse brain"

Annotated activities:
1. activity of Sema3a [RNAi, confocal microscopy, patch-clamp recording: PMID 24831527]
   part of: maintenance of synapse structure (occurs in cerebellar climbing fiber to Purkinje cell synapse) [PMID 24831527]

Gene products: Sema3a